References for The Bacterial (Planctomycetes) Nuclear Pore-like Complex (B-NPC) Family (TC 1.I.3)
============================================================

Sagulenko, E., A. Nouwens, R.I. Webb, K. Green, B. Yee, G. Morgan, A. Leis, K.C. Lee, M.K. Butler, N. Chia, U.T. Pham, S. Lindgreen, R. Catchpole, A.M. Poole, and J.A. Fuerst. (2017). Nuclear Pore-Like Structures in a Compartmentalized Bacterium. PLoS One 12: e0169432.